A drug

Properties:
- Formula: C15H19N3O2
- Exact mass: 273.1477
- Mol weight: 273.33

Efficacy:
- beta-Cardiac myosin inhibitor

Diseases:
- Hypertrophic cardiomyopathy

Targets:
- MYH7

Pathways of the targets:
- cGMP-PKG signaling pathway (hsa04022)
- Cardiac muscle contraction (hsa04260)
- Adrenergic signaling in cardiomyocytes (hsa04261)
- Hypertrophic cardiomyopathy (hsa05410)

Metabolism:
- Enzyme: CYP2C19; CYP3A4, CYP2C9

Class:
- Metabolizing enzyme substrate
- DG01642  CYP2C9 substrate
- DG01639  CYP2C19 substrate
- DG01633  CYP3A/CYP3A4 substrate
- DG02913  CYP3A4 substrate

Name of this drug: Mavacamten (JAN/USAN/INN)
KEGG drug D12265
Also called: Camzyos (TN)

Classification:
- Anatomical Therapeutic Chemical (ATC) classification > C CARDIOVASCULAR SYSTEM > C01 CARDIAC THERAPY > C01E OTHER CARDIAC PREPARATIONS > C01EB Other cardiac preparations > C01EB24 Mavacamten
- USP drug classification > Cardiovascular Agents > Cardiovascular Agents, Other > Mavacamten
- Therapeutic category of drugs in Japan > 2  Agents affecting individual organs > 21  Cardiovascular agents > 219  Miscellaneous > 2190  Miscellaneous
- Drug groups > Metabolizing enzyme substrate > DG01642  CYP2C9 substrate
- Drug groups > Metabolizing enzyme substrate > DG01639  CYP2C19 substrate
- Drug groups > Metabolizing enzyme substrate > DG01633  CYP3A/CYP3A4 substrate > DG02913  CYP3A4 substrate
- Target-based classification of drugs > Not elsewhere classified > Cellular process > Cytoskeleton > MYH7
- New drug approvals in the USA [br08319.html] > New molecular entities and new therapeutic biological products
- New drug approvals in Europe [br08329.html] > European public assessment reports (EPAR) authorised medicine
- New drug approvals in Japan [br08318.html] > Drugs with new active ingredients
- New drug approvals in the USA, Europe and Japan [br08328.html] > Approval dates by FDA, EMA and PMDA
- Drug metabolizing enzymes and transporters [br08309.html] > Drug metabolizing enzymes
- Pharmacogenomic biomarkers [br08341.html] > Polymorphisms and mutations affecting drug response

Comment:
- Treatment of hypertrophic cardiomyopathy
- Therapeutic category: 2190
- ATC code: C01EB24
- Product: D12265<JP/US>

Cross-references:
- CAS: 1642288-47-8
- PubChem: 497620678
- PDB-CCD: XB2[PDBj]
